# pik3r3b, phosphoinositide-3-kinase, regulatory subunit 3b (gamma) (Danio rerio)

Lipid-related gene in the LIPID MAPS Proteome Database (LMP012284). Gene ID 100000252. UniProt Q66I41.

Synonyms: pik3r3; zgc:55564; zgc:85710
GO function: kinase activity (IEA); phosphatidylinositol 3-kinase regulator activity (IEA)
GO component: phosphatidylinositol 3-kinase complex (IEA)
Domains: PI3 kinase, P85 regulatory subunit; SH2 domain